Relations of Homo sapiens KRTAP10-10 in Comparative Toxicogenomics Database, through Pathway Commons

KRTAP10-10 is affected by Resveratrol [PMID 23557933]; benzo[a]pyrene [PMID 27901495]; cadmium atom [PMID 35301059]; valproic acid [PMID 29154799].